Dctn1: innate immunity interactions
Curated in InnateDB. Organism: Mus musculus.

- Eed interacts with Dctn1 (physical association). coimmunoprecipitation, stem cell, embryo, PMID 24457600; affinity chromatography technology, PMID 24457600